A KEGG ortholog group

[Functional classification]
* KEGG Orthology (KO) > Not Included in Pathway or Brite > Unclassified: metabolism > Enzymes with EC numbers
* Enzymes > 3. Hydrolases > 3.5  Acting on carbon-nitrogen bonds, other than peptide bonds > 3.5.2  In cyclic amides > 3.5.2.6  beta-lactamase

The ortholog described above: beta-lactamase class B GOB
KEGG ortholog K24161
Symbol: blaGOP
EC: 3.5.2.6

[Cross-references]
* COG: COG0491
* GO: 0008800

[References]
* Bellais S et al. Molecular and biochemical heterogeneity of class B carbapenem-hydrolyzing beta-lactamases in Chryseobacterium meningosepticum. Antimicrob Agents Chemother 44:1878-86 (2000) doi:10.1128/aac.44.7.1878-1886.2000
